# Cyclic AMP-responsive element-binding protein 3 (gene CREB3, UniProt O43889, HMDBP08122, locus 9p13.3); also called CREB-3, Luman, Processed cyclic AMP-responsive element-binding protein 3, Transcription factor LZIP-alpha, cAMP-responsive element-binding protein 3

Organism: Homo sapiens
Location: Processed cyclic AMP-responsive element- binding protein 3:Nucleus
General function: Involved in sequence-specific DNA binding transcription factor activity
Specific function: Transcription factors activated upon intramembrane proteolysis (RIP), binds the cAMP response element (CRE) (consensus:5'-GTGACGT[AG][AG]-3'), a sequence present in many viral and cellular promoters. Binds to and requires HCFC1 as a coactivator. Activity and expression are suppressed when the HCFC1-CREB3 complex binds with CREBZF. Participates in LKN- 1/CCL15-induced chemotaxis signaling
Domains: bZIP_1 (PF00170)

## Associated metabolites
Cyclic AMP

## Gene Ontology
Function: protein binding; binding; protein dimerization activity; sequence-specific dna binding transcription factor activity; sequence-specific dna binding; dna binding; nucleic acid binding
Process: regulation of transcription, dna-dependent; regulation of transcription; regulation of gene expression; regulation of macromolecule metabolic process; regulation of metabolic process; regulation of biological process; biological regulation

## References
PMID 15489334, PMID 15164053, PMID 10629049, PMID 9271389, PMID 9389645, PMID 10675342, PMID 10623756, PMID 10984507, PMID 12138176, PMID 15001559, PMID 15705566